Imam2013 - Metabolic network in Rhodobacter sphaeroides (iRsp1140) (BioModels MODEL1304240000): Amino sugar and nucleotide sugar metabolism
Organism: Cereibacter sphaeroides
12 reactions and 14 genes.

- ATP + D-Glucose1-phosphate + H <=> Diphosphate + ADP-glucose in the cytosol. ADP-glucose pyrophosphorylase, encoded by RSP_2227 or RSP_2886.
- Chitobiose + H2O <=> 2 N-Acetyl-D-glucosamine in the cytosol. putative glycoside hydrolase, encoded by RSP_2941.
- ATP + N-Acetyl-D-glucosamine <=> ADP + N-Acetyl-D-glucosamine6-phosphate + H in the cytosol. N-acetylglucosamine kinase, encoded by RSP_1405.
- N-Acetyl-D-glucosamine6-phosphate + H2O <=> D-Glucosamine6-phosphate + Acetate in the cytosol. N-acetylglucosamine 6-phosphate deacetylase, encoded by RSP_1296.
- alpha-D-Glucosamine1-phosphate <=> D-Glucosamine6-phosphate in the cytosol. phosphoglucosamine mutase, encoded by RSP_1863.
- L-Glutamine + D-Fructose6-phosphate <=> L-Glutamate + D-Glucosamine6-phosphate in the cytosol. glucosamine--fructose-6-phosphate aminotransferase, encoded by RSP_1447 or RSP_2502.
- Acetyl-CoA + alpha-D-Glucosamine1-phosphate => CoA + N-Acetyl-alpha-D-glucosamine1-phosphate + H in the cytosol. bifunctional N-acetylglucosamine-1-phosphate uridyltransferase/glucosamine-1-phosphate acetyltransferase, encoded by RSP_2503.
- UTP + N-Acetyl-alpha-D-glucosamine1-phosphate + H <=> Diphosphate + UDP-N-acetyl-D-glucosamine in the cytosol. bifunctional N-acetylglucosamine-1-phosphate uridyltransferase/glucosamine-1-phosphate acetyltransferase, encoded by RSP_2503.
- UTP + D-Glucose1-phosphate + H <=> Diphosphate + UDP-glucose in the cytosol. UDP-glucose pyrophosphorylase, encoded by RSP_2565 or RSP_1159.
- UDP-glucose + H2O + 2 NAD <=> UDP-glucuronate + 2 NADH + 3 H in the cytosol. UDP-glucose 6-dehydrogenase, encoded by RSP_0653.
- UDP-glucuronate <=> UDP-L-iduronate in the cytosol. NAD-dependent epimerase/dehydratase, encoded by RSP_3926.
- CTP + D-Glucose1-phosphate + H <=> Diphosphate + CDP-glucose in the cytosol. CTP:alpha-D-glucose-1-phosphate cytidylyltransferase, encoded by RSP_1538.

Genes: RSP_2227, RSP_2886, RSP_2941, RSP_1405, RSP_2503, RSP_1863, RSP_1296, RSP_1447, RSP_2502, RSP_3926, RSP_2565, RSP_1159, RSP_0653, RSP_1538